Hypothetical time course of the unfolded protein response in mammals
Endoplasmic Reticulum (ER) Stress Response and Its Physiological Roles in Plants. Yan Deng, et al. Int J Mol Sci. 2013 Apr;14(4):8188-8212. PMC3645738, F4

Hypothetical time course of the unfolded protein response in mammals. It has been proposed that the translation repression by PERK and IRE1-dependent decay (RIDD) occur early in response to ER stress, followed by ATF6-induced upregulation of ERQC and ERAD related genes. The upregulation of UPR target genes by XBP1 and PERK-ATF4 occurs next, since the activation of XBP1 and ATF4 themselves also require de novo protein synthesis. The responses in all three arms of the UPR undergo attenuation after the onset of stress, even under continuous stress conditions. While the IRE1 response attenuates quickly within eight hours through phosphatase-regulated IRE1 dephosphorylation, the ATF6 activation response lasts for about 20 h and, then, is suppressed by its own induced NUCB1 and WFS1. On the other hand, the PERK-mediated response persists even after 30 h and finally attenuates through eIF2α dephosphorylation regulated by GADD34/P58IPK, which are also induced by the PERK pathway itself.

Text mining of the figure suggests these Homo sapiens genes: TRAF2, ATF6, NUCB1, WFS1, EIF2A, ATF4
